MNXR161511: Phospholipid: diacylglycerol acyltransferase (16:1(9Z)/16:0/16:0)

Reaction: 1,2-Diacyl-sn-glycerol(16:1(9Z)/16:0) + Phosphatidylethanolamine(18:1(9Z)/16:0) = Triacylglycerol (16:1(9Z)/16:0/16:0) + 1-Oleoylglycerophosphoethanolamine (Delta 9)
Not balanced or not checked.
Compounds:
- 1,2-Diacyl-sn-glycerol(16:1(9Z)/16:0) (MNXM1091520; biggM:12dgr1619Z160)
- Phosphatidylethanolamine(18:1(9Z)/16:0) (MNXM1093876; biggM:pe1819Z160)
- Triacylglycerol (16:1(9Z)/16:0/16:0) (MNXM1094190; biggM:tag1619Z160160)
- 1-Oleoylglycerophosphoethanolamine (Delta 9) (MNXM9584; biggM:peole_hs), C23H46NO7P, charge 0, SMILES CCCCCCCC/C=C/CCCCCCCC(=O)OCC(O)COP(=O)(O)OCCN

The same reaction in each source database:
- BiGG PLDAGAT_HDE_PALM_PALM_PE_13_c (Phospholipid: diacylglycerol acyltransferase (16:1(9Z)/16:0/16:0)): 1-Acyl-sn-glycero-3-phosphoethanolamine (n-C18:1) + Triacylglycerol (16:1(9Z)/16:0/16:0) = 1,2-Diacyl-sn-glycerol(16:1(9Z)/16:0) + Phosphatidylethanolamine(18:1(9Z)/16:0)
